RHEA:33855: an inositol-1-phosphophytoceramide + GDP-alpha-D-mannose = a mannosylinositol-1-phosphophytoceramide + GDP + H(+)

Left side:
- an inositol-1-phosphophytoceramide [inositol-1-phosphophytoceramide(1−)]: CHEBI:139053; formula C11H19NO12PR2, charge -1; SMILES *C(=O)N[C@@H](COP(=O)([O-])O[C@@H]1[C@H](O)[C@H](O)[C@@H](O)[C@H](O)[C@H]1O)[C@H](O)[C@@H](*)O
- GDP-alpha-D-mannose [GDP-α-D-mannose(2−)]: CHEBI:57527; formula C16H23N5O16P2, charge -2; SMILES Nc1nc2c(ncn2[C@@H]2O[C@H](COP(=O)([O-])OP(=O)([O-])O[C@H]3O[C@H](CO)[C@@H](O)[C@H](O)[C@@H]3O)[C@@H](O)[C@H]2O)c(=O)[nH]1
Right side:
- a mannosylinositol-1-phosphophytoceramide [mannosylinositol-1-phosphophytoceramide(1−)]: CHEBI:139066; formula C17H29NO17PR2, charge -1; SMILES *C(=O)N[C@@H](COP(=O)([O-])O[C@@H]1[C@H](O)[C@H](O)[C@@H](O)[C@H](O)[C@H]1OC1O[C@H](CO)[C@@H](O)[C@H](O)[C@@H]1O)[C@H](O)[C@@H](*)O
- GDP [GDP(3−)]: CHEBI:58189; formula C10H12N5O11P2, charge -3; SMILES Nc1nc2c(ncn2[C@@H]2O[C@H](COP(=O)([O-])OP(=O)([O-])[O-])[C@@H](O)[C@H]2O)c(=O)[nH]1
- H(+) [hydron]: CHEBI:15378; formula H, charge 1; SMILES [H+]
Reaction SMILES (left to right): *C(=O)N[C@@H](COP(=O)([O-])O[C@@H]1[C@H](O)[C@H](O)[C@@H](O)[C@H](O)[C@H]1O)[C@H](O)[C@@H](*)O.NC1=NC2=C(N=CN2[C@@H]2O[C@H](COP(=O)([O-])OP(=O)([O-])O[C@H]3O[C@H](CO)[C@@H](O)[C@H](O)[C@@H]3O)[C@@H](O)[C@H]2O)C(=O)N1>>*C(=O)N[C@@H](COP(=O)([O-])O[C@@H]1[C@H](O)[C@H](O)[C@@H](O)[C@H](O)[C@H]1OC1O[C@H](CO)[C@@H](O)[C@H](O)[C@@H]1O)[C@H](O)[C@@H](*)O.NC1=NC2=C(N=CN2[C@@H]2O[C@H](COP(=O)([O-])OP(=O)([O-])[O-])[C@@H](O)[C@H]2O)C(=O)N1.[H+]
Status: approved, chemically balanced.
Specific form of: an inositol-1-phosphoceramide + GDP-alpha-D-mannose = a mannosylinositol-1-phospho-N-acyl-sphingoid base + GDP + H(+) (RHEA:55952)
General form of 2 reaction(s):
- an N-acyl-(4R)-4-hydroxysphinganine-1-phosphoinositol + GDP-alpha-D-mannose = mannosylinositol phosphorylphytoceramide + GDP + H(+) (RHEA:35659)
- an inositol-1-phospho-N-(2-hydroxyacyl)-4R-hydroxysphingoid base + GDP-alpha-D-mannose = a mannosylinositol-1-phospho-N-(2-hydroxyacyl)-4R-hydroxysphingoid base + GDP + H(+) (RHEA:55536)
